Automatic matches of the figure's words to Mus musculus gene names (unchecked): epi, te, Gata6, Gata4, Pdgfra

Caption: Model for the role of PDGF signaling in the PrE lineage of the mouse blastocyst. Early mouse development is characterized by progressive lineage restriction ensuring the segregation of the ICM cells (gray) into epiblast (EPI, red) and primitive endoderm (PrE, blue). XEN cells are derived from the PrE of the blastocyst. GATA6, which is considered a key regulator of PrE identity, may control the expression of genes, including Gata4 and Pdgfra. The PDGF pathway exerts a mitogenic effect through MEK/PKC signaling and promotes in vivo and ex vivo PrE lineage expansion and XEN cell establishment.
Paper: A role for PDGF signaling in expansion of the extra-embryonic endoderm lineage of the mouse blastocyst. Jérôme Artus, et al. Development. 2010 Oct 15;137(20):3361-3372. PMC2947752, F7
Pathway figure: The role of PDGF signaling in the PrE lineage of the mouse blastocyst
